Curated chemical-gene interactions, Comparative Toxicogenomics Database
Organism: Homo sapiens

The compound results in decreased activity of protein:
- GLRA1 (PMID 15081878)

Interactions in context:
- SLC10A1 protein results in increased uptake of the compound (PMID 34079822)
- Sodium deficiency inhibits the reaction [SLC10A1 protein results in increased uptake of the compound] (PMID 34079822)
- SLC10A6 protein results in increased uptake of the compound (PMID 34079822)
- Sodium deficiency inhibits the reaction [SLC10A6 protein results in increased uptake of the compound] (PMID 34079822)

Compound: pregnenolone sulfate (MeSH C018370)
